CD36 participates in a signaling pathway that regulates ROS formation in murine VSMCs
CD36 participates in a signaling pathway that regulates ROS formation in murine VSMCs. Wei Li, et al. J Clin Invest. 2010 Nov 1;120(11):3996-4006. PMC2964976, F8

Oxidative vascular injury leads to dissociation of the transcription factor Nrf2 from its cytoplasmic partner, Keap1/INrf2. Nrf2 then enters the nucleus, where it binds to specific ARE elements in key antioxidant genes, including HO-1 and Prdx2. Expression of these genes then attenuates oxidant stress. Oxidative stress also leads to generation of specific CD36 ligands, such as MP and oxLDL. Engagement of these ligands by CD36 recruits and activates Fyn kinase, which in turn phosphorylates Nrf2 in the nucleus. The phosphorylated Nrf2 is transported out of the nucleus and degraded.

Text mining of the figure suggests these Homo sapiens genes: CD36, FYN, PRDX2
